Candidate Homo sapiens genes, from OCR of the figure and alias matching: DANCR, MT-TA, GSK3B, APC, CTNNB1, HOTAIR, STAT3
Candidate Mus musculus genes, from OCR of the figure and alias matching: Dancr, mt-Ta, Apc, Ctnnb1, ras, Hotair, Stat3

Caption: ncRNA as potential therapeutic target for cancer. A Abundance of non-coding RNA species: as the pie chart shows, only about 2% of the human genome is used to encode proteins (~ 20,000 proteins). As illustrated at the right, among about 20,000 proteins that make up the human proteome, only 15% are traditionally druggable protein targets. In contrast, ncRNAs, such as lncRNAs, miRNAs and tRNAs, occupy ~ 70% of the genome. Thus, ncRNAs may be a source of potential targets. B Wnt/β-catenin pathway, C PI3K/AKT pathway, D JAK/STAT pathway. Notably, these above-mentioned signaling pathways involved in ncRNAs in the development of cancer are not limited to the above three kinds and the red dotted line represents inhibition, and the green dotted frontal line represents activation
Paper: Designing strategies of small-molecule compounds for modulating non-coding RNAs in cancer therapy. Rongyan Zhao, et al. J Hematol Oncol. 2022;15:14. PMC8817562, F1
Pathway figure: Designing strategies of small-molecule compounds for modulating non-coding RNAs in cancer therapy
